EME1 (essential meiotic endonuclease 1 homolog 1 (S. pombe))
Signalling relations curated in SPIKE. Organism: Homo sapiens.

- Member of: MUS81-EME1 (complex)
- Downstream: EME1 activates (+) Damage processing. EME1 and MUS81 (MIM 606591) form an endonuclease complex that cleaves branched DNA structures, especially those arising during stalled DNA replication [Iijima 2008, PMID 18772547]
- Interacts with: MUS81 (IP) [PMID 16189514, 18469862]